atxn7 (ZFIN:ZDB-GENE-110621-1)
GO-CAM causal activity model. Organism: Danio rerio.

Annotated activities:
- atxn7 acts causally upstream of or within cerebellar granule cell differentiation [PMID 23226359]
- atxn7 acts causally upstream of or within cerebellar Purkinje cell differentiation [PMID 23226359]
- atxn7 acts causally upstream of or within chordate embryonic development [PMID 23226359]
- atxn7 acts causally upstream of or within photoreceptor cell differentiation [PMID 23226359]